CSDC2 (cold shock domain containing C2, RNA binding)
Signalling relations curated in SPIKE. Organism: Homo sapiens.

- Interacts with: PIK3R1 [PMID 17474147]